MNXR109275: S-adenosyl-L-methionine:2-phytyl-1,4-naphthoquinol C-methyltransferase

Reaction: S-adenosyl-L-homocysteine + phylloquinol + H(+) = demethylphylloquinol + S-adenosyl-L-methionine
Mass and charge balanced.
EC numbers: 2.1.1.329 (demethylphylloquinol methyltransferase)

The same reaction in each source database:
- KEGG R04994 (S-adenosyl-L-methionine:2-phytyl-1,4-naphthoquinol C-methyltransferase): Demethylphylloquinol + S-Adenosyl-L-methionine <=> Phylloquinol + S-Adenosyl-L-homocysteine
- MetaCyc RXN-7569 (demethylphylloquinol methyltransferase): S-adenosyl-L-methionine + demethylphylloquinol => phylloquinol + S-adenosyl-L-homocysteine + H+
- Rhea 40551: demethylphylloquinol + S-adenosyl-L-methionine = phylloquinol + S-adenosyl-L-homocysteine + H(+)
- ModelSEED rxn24312 (RXN-7569.c; demethylphylloquinol methyltransferase): S-Adenosyl-L-methionine + 3-phytyl-1,4-naphtoquinol = S-Adenosyl-homocysteine + 3 H+ + Phytonadiol
- ModelSEED rxn28342 (RXN-7569.d; demethylphylloquinol methyltransferase): S-Adenosyl-L-methionine + 3-phytyl-1,4-naphtoquinol = S-Adenosyl-homocysteine + H+ + Phytonadiol
